Curated chemical-gene interactions, Comparative Toxicogenomics Database
Organism: Danio rerio

The compound results in increased expression of mRNA:
- slc5a5, thraa, thrab, trh (PMID 23110413)

The compound results in decreased expression of mRNA:
- thraa (PMID 23110413)

Effects on cell and tissue processes:
- the compound affects thyroid hormone mediated signaling pathway, in Embryo, Nonmammalian (PMID 23110413)

Compound: 2-(2',4'-dibromophenoxy)-3,5-dibromoanisole (MeSH C496823)
